MNXR104624: Succinate transport via sodium symport

Reaction: succinate [side 1] + 2 Na(+) [side 1] = succinate [side 2] + 2 Na(+) [side 2]
Mass and charge balanced. Transport between compartments.
Compounds:
- succinate (MNXM25; chebi:30031), C4H4O4, charge -2, SMILES O=C([O-])CCC(=O)[O-]
- Na(+) (MNXM27; chebi:29101), Na, charge 1, SMILES [Na+]

The same reaction in each source database:
- BiGG SUCCt4_2 (Succinate transport via sodium symport): 2 Sodium [cytosol] + Succinate [cytosol] = 2 Sodium [extracellular] + Succinate [extracellular]
- VMH SUCCt4_2: 2 Sodium [extracellular] + Succinate [extracellular] => 2 Sodium [cytosol] + Succinate [cytosol]
